Organism: Arabidopsis thaliana
Source: AraCyc 15.0

Steps:
1. H+ + L-tryptophan => CO2 + tryptamine (EC 4.1.1.28)
   no enzyme is linked to this step in the database
2. tryptamine + oxygen + NADPH => N-hydroxyl-tryptamine + H2O + NADP+
   no enzyme is linked to this step in the database
3. N-hydroxyl-tryptamine + an oxidized electron acceptor => (E)-indol-3-ylacetaldoxime + a reduced electron acceptor
   no enzyme is linked to this step in the database
   follows step 6
4. L-tryptophan + oxygen + NADPH => N-hydroxy-L-tryptophan + NADP+ + H2O
   enzyme: L-tryptophan N-monooxygenase, encoded by CYP79B2 (AT4G39950.1); located in chloroplast; evidence: experimental, PMID 10922360
   enzyme: AT1G58265.1, encoded by AT1G58265.1; evidence: computational
   enzyme: L-tryptophan N-monooxygenase, encoded by AT4G39950.2, AT2G22330.2; evidence: computational
   enzyme: L-tryptophan N-monooxygenase, encoded by CYP79B3 (AT2G22330.1); evidence: experimental, PMID 12464638
5. N-hydroxy-L-tryptophan + oxygen + NADPH + H+ => N,N-dihydroxy-L-tryptophan + NADP+ + H2O
   enzyme: N-hydroxy-L-tryptophan monooxygenase, encoded by CYP79B2 (AT4G39950.1); located in chloroplast; evidence: experimental, PMID 10922360
   enzyme: AT1G58265.1, encoded by AT1G58265.1; evidence: computational
   enzyme: N-hydroxy-L-tryptophan N-monooxygenase, encoded by AT2G22330.2, AT4G39950.2; evidence: computational
   enzyme: N-hydroxy-L-tryptophan monooxygenase, encoded by CYP79B3 (AT2G22330.1); evidence: experimental, PMID 12464638
6. H+ + N,N-dihydroxy-L-tryptophan => (E)-indol-3-ylacetaldoxime + CO2 + H2O (spontaneous)
   enzyme: N,N-dihydroxy-L-tryptophan decarboxylase, encoded by CYP79B3 (AT2G22330.1); evidence: experimental, PMID 12464638
   enzyme: N,N-dihydroxy-L-tryptophan carboxy-lyase, encoded by AT2G22330.2, AT1G58265.1, AT4G39950.2; evidence: computational
   enzyme: N,N-dihydroxy-L-tryptophan decarboxylase, encoded by CYP79B2 (AT4G39950.1); located in chloroplast; evidence: experimental, PMID 10922360
   follows step 3
7. (E)-indol-3-ylacetaldoxime => indole-3-acetonitrile + H2O (EC 4.99.1.6)
   enzyme: indoleacetaldoxime dehydratase, encoded by CYP71A12 (AT2G30750.1), AT3G48270.1, CYP71A18 (AT1G11610.2), AT4G20235.1, CYP71A15 (AT5G24950.1), AT3G48280.1, CYP71A19 (AT4G13290.1), CYP71A16 (AT5G42590.1), AT3G48290.2, AT3G48320.1, CYP71A14 (AT5G24960.1), CYP71A20 (AT4G13310.1), AT3G48310.1, AT4G20240.1; evidence: computational
   enzyme: indoleacetaldoxime dehydratase, encoded by CYP71A13 (AT2G30770.1); evidence: experimental, PMID 17573535
   enzyme: indole-3-acetaldoxime dehydratase, encoded by CYP71A13 (AT2G30770.1); evidence: experimental, PMID 17573535. Note: CYP71A13 is involved in camalexin biosynthesis. Camalexin level in CYP71A13 knock-out mutant plants was much lower than in wild type plants when infected with A. brassicicola. CYP71A13 was heterologous expression in E.coli. In vitro assay from spheroplasts of CYP71A13-expressing E.coli showed that CYP71A13 was capable to dehydrate indole acetaldoxime to indole-3-acetonitrile [[PMID 17573535]. The dehydration reaction is not a redox reaction and therefore not a typical P450-catalyzed reaction.
   enzyme: indole-3-acetaldoxime dehydratase, encoded by AT3G48300.2; evidence: computational
   follows step 3
8. indole-3-acetonitrile + H2O => indole-3-acetamide (EC 4.2.1.84)
   enzyme: indole-3-acetonitrile nitrile hydratase, encoded by NIT3 (AT3G44320.1); evidence: experimental, PMID 12430025. Note: NIT3 can catalyze the formation of indole-3-acetamide (IAM) from IAN in vitro with a ratio of roughly 65% IAA: 35% IAM formation [PMID 12430025].
   enzyme: indole-3-acetonitrile nitrile hydratase, encoded by NIT2 (AT3G44300.1); evidence: experimental, PMID 12430025. Note: NIT2 can catalyze the formation of indole-3-acetamide (IAM) from IAN in vitro with a ratio of roughly 75% IAA: 25% IAM formation [PMID 12430025].
   enzyme: indole-3-acetonitrile nitrile hydratase, encoded by NIT1 (AT3G44310.1); evidence: experimental, PMID 12430025. Note: NIT1 can catalyze the formation of indole-3-acetamide (IAM) from IAN in vitro with a ratio of roughly 85% IAA: 15% IAM formation [PMID 12430025]
9. indole-3-acetamide + H2O => indole-3-acetate + ammonium (EC 3.5.1.4)
   enzyme: indole-3-acetamide amidase, encoded by AT3G17970.1, AT5G09420.1; evidence: computational
   enzyme: indole-3-acetamide amidohydrolase, encoded by AT1G08980.1; Km indole-3-acetamide 972 µM; evidence: experimental, PMID 12620340
10. indole-3-acetonitrile + 2 H2O => ammonium + indole-3-acetate (EC 3.5.5.1)
   enzyme: indole-3-acetonitrile nitrilase, encoded by NIT1 (AT3G44310.1); evidence: experimental, PMID 12430025, 11525507, 8022831. Note: At pH 8 and 30 oC, the Km for substrate IAN is 11.1 mM, and 0.22 mM for substrate 3-phenylpropionitrile [PMID 11525507].
   enzyme: indole-3-acetonitrile nitrilase, encoded by NIT4 (AT5G22300.1); evidence: computational, experimental, PMID 8022831. Note: This activity is reported in [PMID 8022831] but another paper reports that this enzyme does not have this activity at a detectable level using a purified protein [PMID 11060302].
   enzyme: indole-3-acetonitrile nitrilase, encoded by NIT3 (AT3G44320.1); evidence: experimental, PMID 11525507, 8022831. Note: At pH 8 and 30 oC, the Km for substrate IAN is 30.1 mM, whereas for substrate 3-phenylpropionitrile is 0.42 mM [PMID 11525507].
   enzyme: indole-3-acetonitrile nitrilase, encoded by NIT2 (AT3G44300.1); evidence: experimental, PMID 11525507, 8022831. Note: The optimum temperature converting IAN is 12-15 oC. At pH 8 and 30 oC, the Km for substrate IAN is 7.4 mM, and the Km for substrate 3-phenylpropionitrile is 0.43 mM [PMID 11525507].
   follows step 7
11. L-tryptophan + pyruvate <=> L-alanine + (indol-3-yl)pyruvate (EC 2.6.1.99)
   enzyme: L-tryptophan:pyruvate aminotransferase, encoded by TAA1 (AT1G70560.1); cofactors: pyridoxal 5'-phosphate; Km L-tryptophan 290 µM; evidence: experimental, PMID 18394996. Note: Enzymatic assays, in silico docking experiments, and mutant phenotypic analyses all suggest that L-tryptophan is the in vivo substrate for this enzyme [PMID 18394996, 18394997]. TAA1 has a Km of 0.29 mM and a Vmax of 12.9 μM/min when tested with L-tryptophan and pyruvate [PMID 18394996]. It is unclear whether pyruvate or 2-oxoglutarate is the more biologically relevant cosubstrate for this enzyme.
   enzyme: L-tryptophan--pyruvate aminotransferase, encoded by TAR1 (AT1G23320.1), TAR2 (AT4G24670.1); evidence: computational
12. 2-oxoglutarate + L-tryptophan => L-glutamate + (indol-3-yl)pyruvate (EC 2.6.1.27)
   enzyme: tryptophan transaminase, encoded by TAR2 (AT4G24670.1); evidence: computational
   enzyme: L-tryptophan:2-oxoglutarate aminotransferase, encoded by TAR1 (AT1G23320.1); evidence: computational
   enzyme: L-tryptophan:2-oxoglutarate aminotransferase, encoded by TAA1 (AT1G70560.1); cofactors: pyridoxal 5'-phosphate; evidence: experimental, PMID 18394996. Note: Enzymatic assays, in silico docking experiments, and mutant phenotypic analyses all suggest that L-tryptophan is the in vivo substrate for this enzyme [PMID 18394996, 18394997]. It is unclear whether pyruvate or 2-oxoglutarate is the more biologically relevant cosubstrate for this enzyme.
13. (indol-3-yl)pyruvate + NADPH + oxygen + H+ => indole-3-acetate + CO2 + NADP+ + H2O (EC 1.14.13.168)
   enzyme: indole-3-pyruvate monooxygenase, encoded by YUC3 (AT1G04610.1), YUC9 (AT1G04180.1), YUC10 (AT1G48910.1), YUC6 (AT5G25620.2), YUC5 (AT5G43890.1), YUC7 (AT2G33230.1), YUC4 (AT5G11320.1), AT4G32540.2, YUC11 (AT1G21430.1), YUC8 (AT4G28720.1); evidence: computational
   enzyme: tryptamine monooxygenase, encoded by YUC2 (AT4G13260.1); evidence: experimental, PMID 22025724
   enzyme: tryptamine monooxygenase, encoded by YUC1 (AT4G32540.1); evidence: curator inference
   follows step 11

Genes (40): CYP79B2, AT1G58265, CYP79B3, CYP71A12, CYP71A26, CYP71A18, CYP71A28, CYP71A15, CYP71A25, CYP71A19, CYP71A16, CYP71A24, CYP71A21, CYP71A13, CYP71A14, CYP71A23, CYP71A20, CYP71A22, CYP71A27, NIT3, NIT2, NIT1, TOC64-III, TOC64-V, AMI1, NIT4, TAA1, TAR1, TAR2, YUC3, YUC9, YUC10, YUC6, YUC2, YUC5, YUC1, YUC7, YUC4, YUC11, YUC8

This is the pathway indole-3-acetate biosynthesis II

Identifier: PWY-581
Synonyms: auxin biosynthesis; indole-3-acetic acid biosynthesis; IAA de novo synthesis; IAA biosynthesis II
Pathway class: Auxin Biosynthesis
Linked pathways: (1S,2R)-1-C-(indol-3-yl)glycerol 3-phosphate -> L-tryptophan biosynthesis
Evidence: experimental
References: PMID 18394997, 18394996, 11209081, 11069706, 8234297

Summary:
The phytohormone family of auxins regulates many plant biological processes including cell division, elongation, differentiation, root initiation, tropic responses, flowering, fruit ripening, and senescence [PMID 15749753]. Indole-3-acetic acid (IAA) is the most abundant natural plant auxin.

Several tryptophan-dependent pathways have been proposed for the biosynthesis of IAA in plants which are shown here. In addition, acumulation of IAA in Arabidopsis mutants which have tryptophan synthesis blocked at different steps suggests that IAA can be synthesized by a tryptophan independent route. Indole-3-glycerol phosphate is the branching point of the tryptophan independent route [PMID 8234297, 11069706].

IAA can also be conjugated to a number of amino acids and other functional groups (see superpathway of IAA conjugate biosynthesis). In some cases, these conjugates can be cleaved to release free IAA as well (see IAA biosynthesis II).

Agrobacteria, which carry IAA biosynthesis enzymes on the Ti-plasmid, also produce IAA in a different pathway that converts tryptophan to indoleacetamide (IAM) and then to IAA through the activity of an IAM hydrolase (see tryptophan degradation VII (via indole-3-pyruvate)). Although this full bacterial pathway is not present in plants, IAM and IAM hydrolase activity have been detected in Arabidopsis thaliana and a number of other plant species, including rice, wheat, and pea (see references in [PMID 17555521].
